Organism: Brucella suis (strain ATCC 23445 / NCTC 10510)

Sub-pathway: D-glyceraldehyde 3-phosphate and beta-D-fructose 6-phosphate from D-ribose 5-phosphate and D-xylulose 5-phosphate (non-oxidative stage)
Step 2 of 3: Transaldolase, gene tal (BSUIS_B1282), UniProt A9WWS9, EC 2.2.1.2
  D-sedoheptulose 7-phosphate + D-glyceraldehyde 3-phosphate = D-erythrose 4-phosphate + beta-D-fructose 6-phosphate [RHEA:17053]
  Location: Cytoplasm
  Function: Transaldolase involved in the non-oxidative phase in the pentose phosphate pathway. Catalyzes the reversible conversion of sedoheptulose-7-phosphate and D-glyceraldehyde 3-phosphate into erythrose-4-phosphate and beta-D-fructose 6-phosphate. Transaldolase is important for the balance of metabolites in the pentose-phosphate pathway.
  Evidence for the pathway: by sequence model

Pathway: pentose phosphate pathway (carbohydrate degradation) in Brucella suis (strain ATCC 23445 / NCTC 10510).
